Pathway figure: Microbiomics in Collusion with the Nervous System in Carcinogenesis: Diagnosis, Pathogenesis and Treatment
Paper: Microbiomics in Collusion with the Nervous System in Carcinogenesis: Diagnosis, Pathogenesis and Treatment. Rodney Hull, et al. Microorganisms. 2021 Oct;9(10):2129. PMC8538279, F5
Text mining of the figure suggests these Homo sapiens genes: BDNF, STAT3, JAK2

Caption: NF-KB and IFN1 signalling in immune responses: NF-κB signalling has been found to activate the immune system and result in the secretion of cytokines into the CNS, and inflammation in the CNS. Increasing NF-κB activity is also associated with the inhibition of brain-derived neurotrophic factor (BDNF). BDNF is important for the formation of new nervous tissue which assists in the development and progression of cancer. The NF-KB pathway is activated by cytokines such as TNF. In brain cancer, the STAT3 pathway is activated through the IL6- NF-κB signalling which results in an aggressive cancer.
